iECS88_1305: Tyrosine, Tryptophan, and Phenylalanine Metabolism
Organism: Escherichia coli S88
23 reactions and 24 genes.

1. 3-deoxy-D-arabino-heptulosonate 7-phosphate synthetase, EC 2.5.1.54
   D-Erythrose 4-phosphate + H2O + Phosphoenolpyruvate => 2-Dehydro-3-deoxy-D-arabino-heptonate 7-phosphate + Phosphate  (cytosol)
   Genes: aroF or aroG or aroH

2. 3-dehydroquinate synthase, EC 4.2.3.4
   2-Dehydro-3-deoxy-D-arabino-heptonate 7-phosphate => 3-Dehydroquinate + Phosphate  (cytosol)
   Genes: aroB

3. 3-dehydroquinate dehydratase, irreversible, EC 4.2.1.10
   3-Dehydroquinate => 3-Dehydroshikimate + H2O  (cytosol)
   Genes: aroD

4. Shikimate dehydrogenase, EC 1.1.1.25, 1.1.1.282
   3-Dehydroshikimate + H+ + NADPH <=> NADP+ + Shikimate  (cytosol)
   Genes: ydiB or aroE

5. Shikimate kinase, EC 2.7.1.71
   ATP + Shikimate => ADP + H+ + Shikimate 5-phosphate  (cytosol)
   Genes: aroK or aroL

6. 3-phosphoshikimate 1-carboxyvinyltransferase, EC 2.5.1.19
   Phosphoenolpyruvate + Shikimate 5-phosphate <=> 5-O-(1-Carboxyvinyl)-3-phosphoshikimate + Phosphate  (cytosol)
   Genes: aroA

7. Chorismate synthase, EC 4.2.3.5
   5-O-(1-Carboxyvinyl)-3-phosphoshikimate => Chorismate + Phosphate  (cytosol)
   Genes: aroC

8. Anthranilate synthase, EC 4.1.3.27
   Chorismate + L-Glutamine => Anthranilate + L-Glutamate + H+ + Pyruvate  (cytosol)
   Genes: trpD and trpE

9. Acetyl-CoA:anthranilate acetyltransferase
   Acetyl-CoA + Anthranilate => N-Acetylanthranilate + CoA  (cytosol)
   Genes: nhoA

10. Anthranilate phosphoribosyltransferase, EC 2.4.2.18
   Anthranilate + 5-Phospho-alpha-D-ribose 1-diphosphate => Diphosphate + N-(5-Phospho-D-ribosyl)anthranilate  (cytosol)
   Genes: trpD

11. Phosphoribosylanthranilate isomerase (irreversible), EC 5.3.1.24
   N-(5-Phospho-D-ribosyl)anthranilate => 1-(2-Carboxyphenylamino)-1-deoxy-D-ribulose 5-phosphate  (cytosol)
   Genes: trpC

12. Indole-3-glycerol-phosphate synthase, EC 4.1.1.48
   1-(2-Carboxyphenylamino)-1-deoxy-D-ribulose 5-phosphate + H+ => C'-(3-Indolyl)-glycerol 3-phosphate + CO2 + H2O  (cytosol)
   Genes: trpC

13. Tryptophan synthase (indoleglycerol phosphate), EC 4.2.1.20
   C'-(3-Indolyl)-glycerol 3-phosphate + L-Serine => Glyceraldehyde 3-phosphate + H2O + L-Tryptophan  (cytosol)
   Genes: trpA and trpB

14. Tryptophanase (L-tryptophan), EC 4.1.99.1
   H2O + L-Tryptophan <=> Indole + Ammonium + Pyruvate  (cytosol)
   Genes: tnaA

15. Tryptophan synthase (indole), EC 4.2.1.122, 4.2.1.20
   Indole + L-Serine => H2O + L-Tryptophan  (cytosol)
   Genes: trpA and trpB

16. Tryptophan synthase (indoleglycerol phosphate), EC 4.1.2.8, 4.2.1.20
   C'-(3-Indolyl)-glycerol 3-phosphate => Glyceraldehyde 3-phosphate + Indole  (cytosol)
   Genes: trpA and trpB

17. Phenylalanine transaminase, EC 2.6.1.57, 2.6.1.5, 2.6.1.9, 2.6.1.1
   2-Oxoglutarate + L-Phenylalanine <=> L-Glutamate + Phenylpyruvate  (cytosol)
   Genes: tyrB or aspC or ilvE

18. Tyrosine transaminase, EC 2.6.1.57, 2.6.1.5, 2.6.1.9, 2.6.1.1
   2-Oxoglutarate + L-Tyrosine <=> 3-(4-Hydroxyphenyl)pyruvate + L-Glutamate  (cytosol)
   Genes: tyrB or aspC

19. Chorismate mutase, EC 5.4.99.5
   Chorismate => Prephenate  (cytosol)
   Genes: pheA or tyrA

20. Prephenate dehydrogenase, EC 1.3.1.12
   NAD+ + Prephenate => 3-(4-Hydroxyphenyl)pyruvate + CO2 + NADH  (cytosol)
   Genes: tyrA

21. Prephenate dehydratase, EC 4.2.1.91, 4.2.1.51
   H+ + Prephenate => CO2 + H2O + Phenylpyruvate  (cytosol)
   Genes: pheA

22. Quinate dehydrogenase, EC 1.1.1.24, 1.1.1.282
   NAD+ + Quinate <=> 3-Dehydroquinate + 2 H+ + NADH  (cytosol)
   Genes: ydiB

23. Phospho-L-tyrosine phosphatase (periplasmic)
   H2O + Phosphotyrosine => Phosphate + L-Tyrosine  (periplasm)
   Genes: aphA